indol-3-ylmethylisothiocyanate-[gamma-Glu-Cys} (cpd31812) in ModelSEED biochemistry

formula C18H20N4O5S2, charge -2, mass 437.508; SMILES [NH3+][C@@H](CCC(=O)N[C@@H](CSC(=S)[N-]Cc1c[nH]c2ccccc12)C(=O)[O-])C(=O)[O-]; InChIKey ACEZVHURWOYREE-JSGCOSHPSA-L

MetaCyc CPD-21172

Formed in:
- H2O + indol-3-ylmethylisothiocyanate-glutathione <=> Glycine + indol-3-ylmethylisothiocyanate-[gamma-Glu-Cys} (rxn41942)
Consumed in:
- H2O + indol-3-ylmethylisothiocyanate-[gamma-Glu-Cys} <=> L-Glutamate + indol-3-ylmethylisothiocyanate-L-cysteine (rxn46594)